Organism: Homo sapiens
Source: CollecTRI2
Regulator class: DNA-binding transcription factor
Content: signed links from curated resources and from text mining of abstracts (ExTRI2); counts in brackets are statements of an increase or a decrease

Repressed targets (3):
- MAPK1 (mitogen-activated protein kinase 1): ExTRI2; PMID 29974829
- MEST (mesoderm specific transcript): ExTRI2; PMID 30787268
- CDKN1A (cyclin dependent kinase inhibitor 1A): ExTRI2 (0 up, 2 down); PMID 29974829, 20356463

Targets with no sign in the literature, given a negative sign by the database's default rules (1):
- BRCA1 (BRCA1 DNA repair associated): ExTRI2; PMID 37497403

Regulator: ZNF57 (zinc finger protein 57)
